TRIP13 (thyroid hormone receptor interactor 13)
Homo sapiens, CollecTRI2

Regulator class: transcription cofactor
Content: signed links from curated resources and from text mining of abstracts (ExTRI2); counts in brackets are statements of an increase or a decrease

Activated targets (19):
- ACTN4 (actinin alpha 4): ExTRI2; PMID 34061428
- AKT1 (AKT serine/threonine kinase 1): ExTRI2; PMID 35032258
- BCL2 (BCL2 apoptosis regulator): ExTRI2 (5 up, 0 down); PMID 34627428, 28810332, 35601150
- CDH2 (cadherin 2): ExTRI2 (2 up, 0 down); PMID 33128167, 38039923
- CTNNB1 (catenin beta 1): ExTRI2; PMID 33128167
- EGFR (epidermal growth factor receptor): ExTRI2; PMID 32860853, 36896765
- FGFR4 (fibroblast growth factor receptor 4): ExTRI2; PMID 38039923
- HMGA2 (high mobility group AT-hook 2): ExTRI2; PMID 32780494
- MMP2 (matrix metallopeptidase 2): ExTRI2; PMID 30564064
- MYC (MYC proto-oncogene, bHLH transcription factor): ExTRI2; PMID 28810332
- PRKDC (protein kinase, DNA-activated, catalytic subunit): ExTRI2; PMID 30542731
- RAD50 (RAD50 double strand break repair protein): ExTRI2; PMID 31396344
- SNAI1 (snail family transcriptional repressor 1): ExTRI2; PMID 33128167
- STAT3 (signal transducer and activator of transcription 3): ExTRI2; PMID 38039923
- TP53 (tumor protein p53): ExTRI2; PMID 31648166
- TTC5 (tetratricopeptide repeat domain 5): ExTRI2; PMID 31648166
- VIM (vimentin): ExTRI2 (2 up, 0 down); PMID 33128167, 38039923
- XRCC5 (X-ray repair cross complementing 5): ExTRI2; PMID 30542731
- XRCC6 (X-ray repair cross complementing 6): ExTRI2; PMID 30542731

Repressed targets (9):
- BBC3 (BCL2 binding component 3): ExTRI2; PMID 28424416
- CASP3 (caspase 3): ExTRI2 (0 up, 2 down); PMID 29567476, 30564064
- CDH1 (cadherin 1): ExTRI2 (1 up, 2 down); PMID 33128167, 38039923, 31648166
- FBXW7 (F-box and WD repeat domain containing 7): ExTRI2 (0 up, 2 down); PMID 33648560, 31740732
- MAD2L1 (mitotic arrest deficient 2 like 1): ExTRI2; PMID 28659378, 28157697
- MDM4 (MDM4 regulator of p53): ExTRI2 (0 up, 3 down); PMID 34627428
- SMAD3 (SMAD family member 3): ExTRI2; PMID 30564064
- TGFB1 (transforming growth factor beta 1): ExTRI2; PMID 30564064
- TIMP2 (TIMP metallopeptidase inhibitor 2): ExTRI2; PMID 30564064

Targets with no sign in the literature, given a positive sign by the database's default rules (7):
- KLK7 (kallikrein related peptidase 7): ExTRI2; PMID 33037736
- TREM2 (triggering receptor expressed on myeloid cells 2): ExTRI2; PMID 33037736
- COL6A3 (collagen type VI alpha 3 chain): ExTRI2; PMID 33037736
- HES1 (hes family bHLH transcription factor 1): ExTRI2; PMID 30720159
- SHC3 (SHC adaptor protein 3): ExTRI2; PMID 33037736
- NOTCH1 (notch receptor 1): ExTRI2; PMID 30720159
- HORMAD2 (HORMA domain containing 2): ExTRI2; PMID 32473092
